Arf6 signaling events
Source: NCI Pathway Interaction Database, through Pathway Commons. Organism: Homo sapiens.
These relations were computed from reaction records, so a cited paper may support only one of the underlying steps.

Binary relations derived from the pathway's reactions:
- GTP affects CYTH2 [PMID 9550703, 10642533, 17409355].
- 1,2-dihexadecanoyl-sn-glycerol-3-phosphate affects ARF6 [PMID 11062263, 17077126, 17398097, 18003747].
- Each of ACAP1, ACAP2, GULP1 changes the state of ARF6 [PMID 11062263, 17077126, 17398097, 18003747].
- Each of ADAP1, KIF13B changes the state of ARF6 [PMID 10333475, 10448098, 14625293, 15923660].
- Each of ADRB2, ARRB1, ARRB2 changes the state of ARF6 [PMID 11533043].
- ARAP2 changes the state of ARF6 [PMID 17077126, 19193766].
- ARF6 changes the state of CYTH2 [PMID 9550703, 10642533, 17409355].
- CYTH2 changes the state of ARF6 [PMID 9417041, 10480924, 10779358, 11226253, 11342560, 11481345 and 18 more].
- Each of CYTH3, HGF, IPCEF1, MET changes the state of ARF6 [PMID 9417041, 10480924, 11226253, 11532961, 12447393, 12920129 and 6 more].
- Each of EFNA1, EPHA2 changes the state of ARF6 [PMID 1652056, 7982920, 8052307, 9029085, 9307042, 9593664 and 39 more]; CYTH2 [PMID 1652056, 7982920, 8052307, 9029085, 9072969, 9307042 and 27 more]; CYTH3 [PMID 1652056, 7982920, 8052307, 9029085, 9072969, 9307042 and 28 more].
- Each of EGF, EGFR changes the state of ARF6 [PMID 9417041, 10480924, 11226253, 11532961, 12447393, 12920129 and 6 more]; CYTH2, IPCEF1 [PMID 12920129].
- FBXO8 changes the state of ARF6 [PMID 18094045].
- GIT1 changes the state of ARF6 [PMID 10779358, 11226253, 11532961, 12894582, 12913113, 15793570 and 7 more].
- Each of GNAQ, ITGA2B, ITGB3 changes the state of ARF6 [PMID 10779358, 11226253, 11532961, 12894582, 15793570, 16461286 and 5 more].
- IQSEC1 changes the state of ARF6 [PMID 9417041, 10480924, 10779358, 11226253, 11532961, 12447393 and 14 more].
- LHCGR changes the state of ARF6 [PMID 10811902]; ARRB2 [PMID 10811902, 25191754].
- NCK1 changes the state of ARF6 [PMID 10779358, 11226253, 11532961, 12894582, 15793570, 16461286 and 6 more].
- PSD changes the state of ARF6 [PMID 10075920, 15126638, 18490450].
- PXN changes the state of ARF6 [PMID 10779358, 11226253, 11532961, 12894582, 12913113, 15793570 and 6 more].
- USP6 changes the state of ARF6 [PMID 15509780].
- ARF6 controls transport of CYTH2 [PMID 9550703, 10642533, 17409355].
- Each of EGF, EGFR controls transport of CYTH2, IPCEF1 [PMID 12920129].
- LHCGR controls transport of ARRB2 [PMID 10811902].
- USP6 controls transport of ARF6 [PMID 15509780].
- Found in complexes with one another: EFNA1, EPHA2, GIT1, NCK1.
- Found in complexes with one another: GIT1, ITGA2B, ITGB3, PXN [PMID 8132607, 8663236, 9030514, 9169439, 10429193, 10684262 and 8 more].
- Found in complexes with one another: ARRB1, CYTH2.
- Found in complexes with one another: ARRB2, CYTH2.
- Found in complexes with one another: CYTH2, GNAQ.
- Found in complexes with one another: CYTH2, IPCEF1.
- Found in complexes with one another: ACAP1, ARF6, GULP1.
- Found in complexes with one another: ARRB2, LHCGR.
- Found in complexes with one another: EGF, EGFR, IQSEC1.
- Found in complexes with one another: ADAP1, KIF13B.
- Found in complexes with one another: HGF, MET [PMID 15161915].

Genes (30): ACAP1, ACAP2, ADAP1, ADRB2, ARAP2, ARF6, ARRB1, ARRB2, CYTH2, CYTH3, EFNA1, EGF, EGFR, EPHA2, FBXO8, GIT1, GNAQ, GULP1, HGF, IPCEF1, IQSEC1, ITGA2B, ITGB3, KIF13B, LHCGR, MET, NCK1, PSD, PXN, USP6
Small molecules (2): 1,2-dihexadecanoyl-sn-glycerol-3-phosphate; GTP